5-phospho-alpha-D-ribose 1-diphosphate biosynthesis in Streptococcus pyogenes serotype M6 (strain ATCC BAA-946 / MGAS10394)

Class: Metabolic intermediate biosynthesis

Sub-pathway: 5-phospho-alpha-D-ribose 1-diphosphate from D-ribose 5-phosphate (route I)
Step 1 of 1: Ribose-phosphate pyrophosphokinase 1, gene prs1 (M6_Spy0018), UniProt Q5XEL0, EC 2.7.6.1
  D-ribose 5-phosphate + ATP = 5-phospho-alpha-D-ribose 1-diphosphate + AMP + H(+) [RHEA:15609]
  Cofactors: Mg(2+)
  Location: Cytoplasm
  Function: Involved in the biosynthesis of the central metabolite phospho-alpha-D-ribosyl-1-pyrophosphate (PRPP) via the transfer of pyrophosphoryl group from ATP to 1-hydroxyl of ribose-5-phosphate (Rib-5-P).
  Evidence for the pathway: by sequence model
Step 1 of 1: Putative ribose-phosphate pyrophosphokinase 2, gene prs2 (M6_Spy0843), UniProt Q5XC85, EC 2.7.6.1
  D-ribose 5-phosphate + ATP = 5-phospho-alpha-D-ribose 1-diphosphate + AMP + H(+) [RHEA:15609]
  Cofactors: Mg(2+)
  Location: Cytoplasm
  Evidence for the pathway: by sequence model
